Ortholog: Asfivirus mRNA-capping enzyme
KEGG ortholog K26429
Symbol: NP868R
EC: 3.1.3.33, 2.7.7.50, 2.1.1.56

[Functional classification]
* KEGG Orthology (KO) > Brite Hierarchies > Viral protein families > Viral proteins
* Enzymes > 2. Transferases > 2.1  Transferring one-carbon groups > 2.1.1  Methyltransferases > 2.1.1.56  mRNA (guanine-N7)-methyltransferase
* Enzymes > 2. Transferases > 2.7  Transferring phosphorus-containing groups > 2.7.7  Nucleotidyltransferases > 2.7.7.50  mRNA guanylyltransferase
* Enzymes > 3. Hydrolases > 3.1  Acting on ester bonds > 3.1.3  Phosphoric-monoester hydrolases > 3.1.3.33  polynucleotide 5'-phosphatase
* Viral proteins > dsDNA viruses > Asfivirus

[Cross-references]
* GO: 0004651 0004484 0004482

[References]
* Pena L et al. African swine fever virus guanylyltransferase. Virology 193:319-28 (1993) PMID:8382399
